ATP:branched-chain-fatty-acid 1-phosphotransferase
KEGG reaction R04002

## Equation
ATP + 2-Methylpropanoate <=> ADP + 2-Methylpropanoyl phosphate

## Compounds
* ATP (C00002, C10H16N5O13P3)
* ADP (C00008, C10H15N5O10P2)
* 2-Methylpropanoate (C02632, C4H8O2)
* 2-Methylpropanoyl phosphate (C03754, C4H9O5P)

## Substrate-product pairs
* ATP / ADP (RC00002)
* 2-Methylpropanoate / 2-Methylpropanoyl phosphate (RC00043)

## Enzymes
* branched-chain-fatty-acid kinase (EC 2.7.2.14)

## Cross-references
* RHEA: 24159
